SynGO synapse annotation of Pclo
Organism: Rattus norvegicus
Type: Gene Ontology causal activity model
Rationale: Using electron microscopy it is shown that Piccolo/Aczonin is present at the active zone of conventional synapses (figure 1), and at the ribbon of photoreceptor ribbon synapses (figure 2). No knockout control is available, but the authors used multiple antibodies against Piccolo that essentially show the same staining pattern.. Experimental description: Adult Sprague-Dawley rats were deeply anesthetized and fixed by transcardiac perfusion.
Gene products: Pclo

Annotated activities:
1. activity of Pclo [electron microscopy, immunodetection assay: PMID 21712437]
   occurs in: presynaptic active zone cytoplasmic component (part of cerebellum) [PMID 21712437]
2. activity of Pclo [electron microscopy, immunodetection assay: PMID 21712437]
   occurs in: presynaptic active zone cytoplasmic component (part of retina) [PMID 21712437]